Reaction: (5Z,8Z,11Z,14Z,17Z)-eicosapentaenoyl-CoA (MNXM1105681) + H2O (WATER) = H(+) (MNXM1) + CoA (MNXM727276) + 5,8,11,14,17-Eicosapentenoic Acid (MNXM744455)
Mass and charge balanced.

The same reaction in each source database:
- BiGG: Coenzyme A + H+ + 5,8,11,14,17-Eicosapentenoic Acid = H2O H2O + 5,8,11,14,17-Eicosapentenoyl Coenzyme A

Names: Hydrolysis of 5, 8, 11, 14, 17-Eicosapentenoylcoa to 5, 8, 11, 14, 17-Eicosapentenoic Acid

Source identifiers: BiGG 5EIPENCm
MetaNetX MNXR154055
